Model illustrating the steps of EBV infection of epithelial cells
Epithelial cell infection by Epstein–Barr virus. Jia Chen, et al. FEMS Microbiol Rev. 2019 Nov;43(6):674-683. PMC7317989, F1

Model illustrating the steps of EBV infection of epithelial cells. In the first step (Step I), EBV binds to target cells using variable host cell surface receptors and multiple viral envelope glycoproteins. In some cases, binding of EBV virions can induce signaling pathway activation (Step II). After binding to the cell surface receptors, (either by direct membrane fusion or fusion with the endosomal membrane) (Step III), the viral capsid is then transported in the cytosol to the nuclear periphery (Step IV). Once at a nuclear pore, the viral genome is released into the nucleus through a nuclear pore (Step V). Integrins (αvβ5, αvβ6 and αvβ8), NRP1 and NMHC-IIA interact with corresponding glycoproteins indicated as black-dashed arrows. EphA2 binds to both gH/gL (red solid arrow) and gB (black-dashed arrow). EphA2 is the most important entry receptor for EBV epithelial cell infection and is therefore indicated in red.

Candidate Homo sapiens genes, from OCR of the figure and alias matching: EPHA2, NRP1, CR2
